H2-M3 (MGI:MGI:95915)
GO-CAM causal activity model. Organism: Mus musculus.

Annotated activities:
- H2-M3 acts causally upstream of or within antigen processing and presentation of endogenous peptide antigen via MHC class Ib [direct assay: PMID 8464890]
- H2-M3 acts causally upstream of or within alpha-beta T cell activation involved in immune response [mutant phenotype: PMID 16476767]
- H2-M3 acts causally upstream of or within antigen processing and presentation of exogenous protein antigen via MHC class Ib, TAP-dependent [direct assay: PMID 16299293]
- H2-M3 acts causally upstream of or within positive regulation of T cell mediated cytotoxicity [direct assay: PMID 16476767]
- H2-M3 acts causally upstream of or within response to molecule of bacterial origin [direct assay: PMID 16299293]
- H2-M3 acts causally upstream of or within defense response to bacterium [direct assay: PMID 16461341]
- H2-M3 acts causally upstream of or within antigen processing and presentation of exogenous peptide antigen via MHC class Ib [direct assay: PMID 16461341]
- H2-M3 acts causally upstream of or within positive regulation of natural killer cell mediated cytotoxicity [mutant phenotype: PMID 16476767]
- H2-M3 acts causally upstream of or within positive regulation of type II interferon production [mutant phenotype: PMID 16476767]
- H2-M3 acts causally upstream of or within positive regulation of nitric oxide biosynthetic process [mutant phenotype: PMID 16476767]
- H2-M3 has peptide antigen binding [direct assay: PMID 16461341]
Other statements:
- H2-M3 (located in external side of plasma membrane (part of lymphocyte)) [direct assay: PMID 16476767]
- H2-M3 (located in external side of plasma membrane) [direct assay: PMID 8464890]
- H2-M3 (part of MHC class Ib protein complex) [direct assay: PMID 8464890]